Methotrexate
Caenorhabditis elegans, Comparative Toxicogenomics Database, MeSH D008727

Methotrexate results in decreased activity of protein:
- folt-1 (PMID 17475669)

Interactions in context:
- Methotrexate inhibits the reaction [FOLT-1 protein results in increased uptake of Folic Acid] (PMID 17475669)
